L-tryptophan biosynthesis in Vibrio vulnificus (strain YJ016)

Class: Amino-acid biosynthesis

Sub-pathway: L-tryptophan from chorismate
Step 2 of 5: Anthranilate phosphoribosyltransferase, gene trpD (VV1219), UniProt Q7MM54, EC 2.4.2.18
  N-(5-phospho-beta-D-ribosyl)anthranilate + diphosphate = 5-phospho-alpha-D-ribose 1-diphosphate + anthranilate [RHEA:11768]
  Cofactors: Mg(2+)
  Evidence for the pathway: by sequence model
Step 5 of 5: Tryptophan synthase alpha chain, gene trpA (VV1216), UniProt Q7MM57, EC 4.2.1.20
  (1S,2R)-1-C-(indol-3-yl)glycerol 3-phosphate + L-serine = D-glyceraldehyde 3-phosphate + L-tryptophan + H2O [RHEA:10532]
  Evidence for the pathway: by sequence model
Step 5 of 5: Tryptophan synthase beta chain, gene trpB (VV1217), UniProt Q7MM56, EC 4.2.1.20
  (1S,2R)-1-C-(indol-3-yl)glycerol 3-phosphate + L-serine = D-glyceraldehyde 3-phosphate + L-tryptophan + H2O [RHEA:10532]
  Cofactors: pyridoxal 5'-phosphate
  Evidence for the pathway: by sequence model
